A compound

## Properties
- Formula: C6H11O6R

## Reactions
- ADP-glucose + Protein <=> ADP + this compound (R02420, EC 2.4.1.113)

Name of this compound: alpha-D-Glucosyl-protein
KEGG compound C01140

## Comment
- Generic compound in reaction hierarchy
- R = protein

## Cross-references
- PubChem: 4371
